PI3K/Akt signaling pathway in HI
PI3K/Akt and HIF-1 signaling pathway in hypoxia-ischemia. Zhen Zhang, et al. Mol Med Rep. 2018 Oct;18(4):3547-3554. PMC6131612, F1

PI3K/Akt signaling pathway in HI. Dotted arrows represent the response under normoxia, and solid arrows represent the response under HI. PI3K, phosphatidylinositol 3 kinase; Akt, protein kinase B; HI, hypoxia-ischemia; RTK, receptor tyrosine kinase; HIF, hypoxia-induced factor; PTEN, phosphatase and tensin homologue; FoxO3a, Forkhead box O3; mTOR, mammalian target of rapamycin; FRAP, FKBP-rapamycin associated protein; pVHL, von Hippel-Lindau tumor suppressor protein; P300/CBP, cyclic-adenosine monophosphate-response element-binding protein binding protein; BCL2, B-cell lymphoma 2; Bax, Bcl-2-associated X protein; eNOS, endothelial cell nitric oxide synthase.

Candidate Homo sapiens genes, from OCR of the figure and alias matching: PTEN, MTOR, BCL2, BAX
